Peptidoglycan biosynthesis in Herminiimonas arsenicoxydans

Class: Cell wall biogenesis

Member: D-alanine--D-alanine ligase, gene ddl (HEAR2809), UniProt A4G8T6, EC 6.3.2.4
  2 D-alanine + ATP = D-alanyl-D-alanine + ADP + phosphate + H(+) [RHEA:11224]
  Cofactors: Mg(2+), Mn(2+)
  Location: Cytoplasm
  Function: Cell wall formation.
  Evidence for the pathway: by sequence model
Member: Phospho-N-acetylmuramoyl-pentapeptide-transferase, gene mraY (HEAR2814), UniProt A4G8U1, EC 2.7.8.13
  UDP-N-acetyl-alpha-D-muramoyl-L-alanyl-gamma-D-glutamyl-meso-2,6-diaminopimeloyl-D-alanyl-D-alanine + di-trans,octa-cis-undecaprenyl phosphate = di-trans,octa-cis-undecaprenyl diphospho-N-acetyl-alpha-D-muramoyl-L-alanyl-D-glutamyl-meso-2,6-diaminopimeloyl-D-alanyl-D-alanine + UMP [RHEA:28386]
  Cofactors: Mg(2+)
  Location: Cell inner membrane; Multi-pass membrane protein
  Function: Catalyzes the initial step of the lipid cycle reactions in the biosynthesis of the cell wall peptidoglycan: transfers peptidoglycan precursor phospho-MurNAc-pentapeptide from UDP-MurNAc-pentapeptide onto the lipid carrier undecaprenyl phosphate, yielding undecaprenyl-pyrophosphoryl-MurNAc-pentapeptide, known as lipid I.
  Evidence for the pathway: by sequence model
Member: Biosynthetic peptidoglycan transglycosylase, gene mtgA (HEAR2752), UniProt A4G8N2, EC 2.4.99.28
  [GlcNAc-(1->4)-Mur2Ac(oyl-L-Ala-gamma-D-Glu-L-Lys-D-Ala-D-Ala)](n)-di-trans,octa-cis-undecaprenyl diphosphate + beta-D-GlcNAc-(1->4)-Mur2Ac(oyl-L-Ala-gamma-D-Glu-L-Lys-D-Ala-D-Ala)-di-trans,octa-cis-undecaprenyl diphosphate = [GlcNAc-(1->4)-Mur2Ac(oyl-L-Ala-gamma-D-Glu-L-Lys-D-Ala-D-Ala)](n+1)-di-trans,octa-cis-undecaprenyl diphosphate + di-trans,octa-cis-undecaprenyl diphosphate + H(+) [RHEA:23708]
  Location: Cell inner membrane; Single-pass membrane protein
  Evidence for the pathway: by sequence model
Member: UDP-N-acetylglucosamine 1-carboxyvinyltransferase, gene murA (HEAR3071), UniProt A4G9J3, EC 2.5.1.7
  phosphoenolpyruvate + UDP-N-acetyl-alpha-D-glucosamine = UDP-N-acetyl-3-O-(1-carboxyvinyl)-alpha-D-glucosamine + phosphate [RHEA:18681]
  Location: Cytoplasm
  Evidence for the pathway: by sequence model
Member: UDP-N-acetylmuramate--L-alanine ligase, gene murC (HEAR2810), UniProt A4G8T7, EC 6.3.2.8
  UDP-N-acetyl-alpha-D-muramate + L-alanine + ATP = UDP-N-acetyl-alpha-D-muramoyl-L-alanine + ADP + phosphate + H(+) [RHEA:23372]
  Location: Cytoplasm
  Function: Cell wall formation.
  Evidence for the pathway: by sequence model
Member: UDP-N-acetylglucosamine--N-acetylmuramyl-(pentapeptide) pyrophosphoryl-undecaprenol N-acetylglucosamine transferase, gene murG (HEAR2811), UniProt A4G8T8, EC 2.4.1.227
  di-trans,octa-cis-undecaprenyl diphospho-N-acetyl-alpha-D-muramoyl-L-alanyl-D-glutamyl-meso-2,6-diaminopimeloyl-D-alanyl-D-alanine + UDP-N-acetyl-alpha-D-glucosamine = di-trans,octa-cis-undecaprenyl diphospho-[N-acetyl-alpha-D-glucosaminyl-(1->4)]-N-acetyl-alpha-D-muramoyl-L-alanyl-D-glutamyl-meso-2,6-diaminopimeloyl-D-alanyl-D-alanine + UDP + H(+) [RHEA:31227]
  Location: Cell inner membrane; Peripheral membrane protein; Cytoplasmic side
  Evidence for the pathway: by sequence model
